3-hydroxy-C22-CoA (cpd16773) in ModelSEED biochemistry

Formed in:
- NADPH + R-3-hydroxylhe-3-Keto-C22-CoA <=> NADP + 3-hydroxy-C22-CoA (rxn12935)
- NADPH + H+ + 3-keto-C22-CoA <=> NADP + 3-hydroxy-C22-CoA (rxn13003)
Consumed in:
- 3-hydroxy-C22-CoA <=> H2O + trans-2-C22-CoA (rxn13167)